MNXR109240: reaction in the MetaNetX namespace

Reaction: Reduced acceptor + 2-Oxoacid oxime = N-Hydroxy-amino acid + Acceptor
Not balanced or not checked.
Compounds:
- Reduced acceptor (MNXM1102419; keggC:C00030)
- 2-Oxoacid oxime (MNXM6071; keggC:C05718), C2H2NO3*, charge 0, SMILES [*]/C(=N\O)C(=O)O
- N-Hydroxy-amino acid (MNXM739019; keggC:C05710), C2H4NO3*, charge 0, SMILES [*][C@H](NO)C(=O)O
- Acceptor (MNXM8975; keggC:C00028)
EC numbers: 1.14.13.-

The same reaction in each source database:
- KEGG R04947: N-Hydroxy-amino acid + Acceptor <=> 2-Oxoacid oxime + Reduced acceptor
